MNXR117147: farnesyl diphosphate phosphatase

Reaction: (2E,6E)-farnesyl diphosphate (MNXM1363833) + H2O (WATER) = H(+) (MNXM1) + (2E,6E)-farnesyl phosphate (MNXM4974) + phosphate (MNXM9)
Mass and charge balanced.
Compounds:
- (2E,6E)-farnesyl diphosphate (MNXM1363833; chebi:175763), C15H25O7P2, charge -3, SMILES CC(C)=CCC/C(C)=C/CC/C(C)=C/COP(=O)([O-])OP(=O)([O-])[O-]
- H2O (WATER; mnx:WATER), H2O, charge 0, SMILES [H]O[H]
- H(+) (MNXM1; mnx:PROTON), H, charge 1, SMILES [H+]
- (2E,6E)-farnesyl phosphate (MNXM4974; chebi:88226), C15H25O4P, charge -2, SMILES CC(C)=CCC/C(C)=C/CC/C(C)=C/COP(=O)([O-])[O-]
- phosphate (MNXM9; chebi:43474), HO4P, charge -2, SMILES [H]OP(=O)([O-])[O-]
EC numbers: 3.6.1.-; 3.6.1.68 (geranyl diphosphate phosphohydrolase); 3.6.1.76 (prenyl-diphosphate phosphatase)

The same reaction in each source database:
- MetaCyc RXN-11776: (2E,6E)-farnesyl diphosphate + H2O => H+ + (2E,6E)-farnesyl phosphate + phosphate
- Rhea 48128: (2E,6E)-farnesyl diphosphate + H2O = (2E,6E)-farnesyl phosphate + phosphate + H(+)
- ModelSEED rxn22130 (farnesyl diphosphate phosphatase; RXN-11776.c): H2O + Farnesyldiphosphate = Phosphate + 2 H+ + trans,trans-Farnesyl phosphate
